Organism: Sinorhizobium fredii (strain NBRC 101917 / NGR234)

Member: Lipoprotein signal peptidase, gene lspA (NGR_c00270), UniProt C3MEK8, EC 3.4.23.36
  Release of signal peptides from bacterial membrane prolipoproteins. Hydrolyzes -Xaa-Yaa-Zaa-|-(S,diacylglyceryl)Cys-, in which Xaa is hydrophobic (preferably Leu), and Yaa (Ala or Ser) and Zaa (Gly or Ala) have small, neutral side chains.
  Location: Cell inner membrane; Multi-pass membrane protein
  Evidence for the pathway: by sequence model

Pathway: lipoprotein biosynthesis (signal peptide cleavage) (protein modification) in Sinorhizobium fredii (strain NBRC 101917 / NGR234).
